Category: Thalassemia Intermedia
Organism: Homo sapiens
Source: DisGeNet, disease

Members (10):
1. CAD, DHODH, EPO, HAMP, HBA2, HBB, LCN2, TFR2, TFRC, UMPS